KIAA0825 (Homo sapiens): relations recorded in Comparative Toxicogenomics Database

KIAA0825 is affected by Arsenic [PMID 25304211]; Licochalcone B [PMID 33647349]; N-Nitrosopyrrolidine [PMID 32234424]; O-methyleugenol [PMID 32234424]; aflatoxin B1 [PMID 27153756]; benzo[a]pyrene [PMID 27901495, 30157460]; benzo[e]pyrene [PMID 30157460]; bisphenol A [PMID 29275510, 31601247]; cisplatin [PMID 27392435]; doxorubicin [PMID 29803840]; methapyrilene [PMID 30157460]; sodium arsenite [PMID 25879800]; sulforaphane [PMID 31838189]; tebuconazole [PMID 30458266]; valproic acid [PMID 29154799]; vorinostat [PMID 27188386].